iCN718: Fatty acid biosynthesis       (tetradecanoic acid; c14:0)
Organism: Acinetobacter baumannii AYE
1 reaction and 8 genes.

reaction | equation | compartment | EC | gene rule | PMID
TETACP | Acetyl-ACP + 6 Malonyl-[acyl-carrier protein] + 12 NADPH -> 6 Acyl carrier protein + 6 CO2 + 12 NADP+ + Tetradecanoyl-ACP | cytosol | - | ABAYE_RS07935 or ABAYE_RS08850 or ABAYE_RS11380 or (ABAYE_RS14915 and ABAYE_RS16180 and ABAYE_RS14690 and ABAYE_RS12850 and ABAYE_RS08270) | -

Genes: ABAYE_RS07935, ABAYE_RS08850, ABAYE_RS11380, ABAYE_RS14915, ABAYE_RS16180, ABAYE_RS14690, ABAYE_RS12850, ABAYE_RS08270